Organism: Chlamydia felis (strain Fe/C-56) (Chlamydophila felis)

Sub-pathway: L-seryl-tRNA(Sec) from L-serine and tRNA(Sec)
Step 1 of 1: Serine--tRNA ligase, gene serS (CF0117), UniProt Q255Z9, EC 6.1.1.11
  tRNA(Ser) + L-serine + ATP = L-seryl-tRNA(Ser) + AMP + diphosphate + H(+) [RHEA:12292]
  tRNA(Sec) + L-serine + ATP = L-seryl-tRNA(Sec) + AMP + diphosphate + H(+) [RHEA:42580]
  Location: Cytoplasm
  Function: Catalyzes the attachment of serine to tRNA(Ser). Is also able to aminoacylate tRNA(Sec) with serine, to form the misacylated tRNA L-seryl-tRNA(Sec), which will be further converted into selenocysteinyl-tRNA(Sec).
  Evidence for the pathway: by sequence model

Pathway: selenocysteinyl-tRNA(Sec) biosynthesis (aminoacyl-trna biosynthesis) in Chlamydia felis (strain Fe/C-56) (Chlamydophila felis).
